1-[(2S)-2-amino-4-methylpentanamido]ethenyl(methoxy)phosphinate (cpd46116) in ModelSEED biochemistry

formula C9H18N2O4P, charge -1, mass 251.242; SMILES COP(=O)([O-])C(C)=NC(=O)[C@@H](N)CC(C)C; InChIKey RTODNLFSZUJGTP-QMMMGPOBSA-M

MetaCyc CPD-22780

Formed in:
- O2 + 2-Oxoglutarate + (1S)-1-[(2S)-2-amino-4-methylpentanamido]ethyl(methoxy)phosphinate => H2O + CO2 + Succinate + H+ + 1-[(2S)-2-amino-4-methylpentanamido]ethenyl(methoxy)phosphinate (rxn58369)
Consumed in:
- H+ + Charged-GLY-tRNAs + 1-[(2S)-2-amino-4-methylpentanamido]ethenyl(methoxy)phosphinate <=> A53868 + GLY-tRNAs (rxn60440)